Pathway: IMP biosynthesis via de novo pathway
Organism: Methanococcoides burtonii (strain DSM 6242 / NBRC 107633 / OCM 468 / ACE-M)

Class: Purine metabolism

Sub-pathway: 5-amino-1-(5-phospho-D-ribosyl)imidazole from N(2)-formyl-N(1)-(5-phospho-D-ribosyl)glycinamide
Step 2 of 2: Phosphoribosylformylglycinamidine cyclo-ligase, gene purM (Mbur_1979), UniProt Q12UL8, EC 6.3.3.1
  2-formamido-N(1)-(5-O-phospho-beta-D-ribosyl)acetamidine + ATP = 5-amino-1-(5-phospho-beta-D-ribosyl)imidazole + ADP + phosphate + H(+) [RHEA:23032]
  Location: Cytoplasm
  Evidence for the pathway: by sequence model

Sub-pathway: 5-amino-1-(5-phospho-D-ribosyl)imidazole-4-carboxamide from 5-amino-1-(5-phospho-D-ribosyl)imidazole-4-carboxylate
Step 1 of 2: Phosphoribosylaminoimidazole-succinocarboxamide synthase, gene purC (Mbur_2042), UniProt Q12UF8, EC 6.3.2.6
  5-amino-1-(5-phospho-D-ribosyl)imidazole-4-carboxylate + L-aspartate + ATP = (2S)-2-[5-amino-1-(5-phospho-beta-D-ribosyl)imidazole-4-carboxamido]succinate + ADP + phosphate + 2 H(+) [RHEA:22628]
  Evidence for the pathway: by sequence model

Sub-pathway: 5-formamido-1-(5-phospho-D-ribosyl)imidazole-4-carboxamide from 5-amino-1-(5-phospho-D-ribosyl)imidazole-4-carboxamide (formate route)
Step 1 of 1: 5-formaminoimidazole-4-carboxamide-1-(beta)-D-ribofuranosyl 5'-monophosphate synthetase, gene purP (Mbur_1626), UniProt Q12VJ6, EC 6.3.4.23
  5-amino-1-(5-phospho-beta-D-ribosyl)imidazole-4-carboxamide + formate + ATP = 5-formamido-1-(5-phospho-D-ribosyl)imidazole-4-carboxamide + ADP + phosphate [RHEA:24836]
  Cofactors: Mg(2+), Mn(2+)
  Evidence for the pathway: by sequence model

Sub-pathway: N(1)-(5-phospho-D-ribosyl)glycinamide from 5-phospho-alpha-D-ribose 1-diphosphate
Step 2 of 2: Phosphoribosylamine--glycine ligase, gene purD (Mbur_1056), UniProt Q12X37, EC 6.3.4.13
  5-phospho-beta-D-ribosylamine + glycine + ATP = N(1)-(5-phospho-beta-D-ribosyl)glycinamide + ADP + phosphate + H(+) [RHEA:17453]
  Cofactors: Mg(2+), Mn(2+)
  Evidence for the pathway: by sequence model
